Phosphatidylinositide 3′-OH kinase/Akt/mTOR signaling pathway
Human cytomegalovirus infection alters the substrate specificities and rapamycin sensitivities of raptor- and rictor-containing complexes. Sagar B. Kudchodkar, et al. Proc Natl Acad Sci U S A. 2006 Sep 19;103(38):14182-14187. PMC1599931, Fig. 1

The phosphatidylinositide 3′-OH kinase/Akt/mTOR signaling pathway. The activities of both the raptor (mTORC1) and rictor (mTORC2) complexes are shown.

Candidate Homo sapiens genes, from OCR of the figure and alias matching: PDK1, RHEB, EIF4E
